Relations of Homo sapiens RCSD1 in Comparative Toxicogenomics Database, through Pathway Commons
This database curates links between chemicals and genes. Its gene-to-gene pairs are inferred by rule, often only because both genes are linked to the same chemical, so the cited papers may not show a direct effect.

RCSD1 has its expression controlled by NOG [PMID 27188386]; TGFB1 [PMID 30165855].
RCSD1 is affected by 17beta-estradiol [PMID 30165855, 31614463]; 17beta-hydroxy-5alpha-androstan-3-one [PMID 29581250]; 2,3,7,8-tetrachlorodibenzodioxine [PMID 17101203, 34747641]; Aflatoxin B2 alpha [PMID 30157460]; Delta(9)-tetrahydrocannabinol [PMID 32103029]; N(alpha)-methyl-L-tryptophan [PMID 31054353]; all-trans-retinoic acid [PMID 15894607, 23830798, 33167477]; benzo[a]pyrene [PMID 27901495]; bisphenol A [PMID 37567409]; cisplatin [PMID 27594783]; dorsomorphin [PMID 27188386]; doxorubicin [PMID 29803840]; methyl methanesulfonate [PMID 23649840]; nickel atom [PMID 25583101]; silicon dioxide [PMID 25895662]; sunitinib [PMID 31533062]; triclosan [PMID 30510588]; valproic acid [PMID 23179753, 26272509, 27188386].